Organism: Homo sapiens
Source: scConnect, family

Members (3):
1. C3AR1, C5AR1, C5AR2

Category: Complement peptide receptors